Lipid metabolism in Giardia intestinalis (strain ATCC 50803 / WB clone C6) (Giardia lamblia)

Class: Lipid metabolism

Member: Di-trans,poly-cis-undecaprenyl-diphosphate synthase, gene UPPS, UniProt A8B1Z2, EC 2.5.1.31
  8 isopentenyl diphosphate + (2E,6E)-farnesyl diphosphate = di-trans,octa-cis-undecaprenyl diphosphate + 8 diphosphate [RHEA:27551] PMID:20308470, PMID:28842490
  Cofactors: Mg(2+)
  Function: Cis-prenyl transferase involved in the synthesis of dolichol, a long-chain polyprenol that is utilized as a sugar carrier in protein glycosylation in the endoplasmic reticulum (ER). Catalyzes the sequential condensation of isopentenyl pyrophosphate (IPP) with farnesyl pyrophosphate (FPP) to produce a polyprenyl pyrophosphate which contains 11 (major) and 12 (minor) isoprene units.
  Evidence for the pathway: experimental (PMID:20308470, PMID:28842490)
